4-[(2Z)-2-(methylimino)ethyl]phenol (cpd35333) in ModelSEED biochemistry

formula C9H12NO, charge 1, mass 150.2; SMILES C/[NH+]=C\Cc1ccc(O)cc1; InChIKey PWLWDRGPAXZDSB-YFHOEESVSA-O

MetaCyc CPD-16177

Formed in:
- Methanamine + 4-Hydroxyphenylacetaldehyde => H2O + 4-[(2Z)-2-(methylimino)ethyl]phenol (rxn43180)
- 4-[(E)-2-(methylamino)ethenyl]phenol <=> 4-[(2Z)-2-(methylimino)ethyl]phenol (rxn45529)